MNXR167254: heme oxygenase (staphylobilin-producing)

Reaction: delta-staphylobilin + formaldehyde + Fe(2+) + 5 A + 4 H2O = 5 AH2 + heme b + 4 O2
Not balanced or not checked.
EC numbers: 1.14.99.48 (heme oxygenase (staphylobilin-producing))

The same reaction in each source database:
- Rhea 37039: heme b + 5 AH2 + 4 O2 + 2 H(+) = delta-staphylobilin + Fe(2+) + formaldehyde + 5 A + 4 H2O
